EC 1.1.1.149: 20alpha-hydroxysteroid dehydrogenase

Class: Oxidoreductases (EC 1.-.-.-) > Acting on the CH-OH group of donors (EC 1.1.-.-) > With NAD(+) or NADP(+) as acceptor (EC 1.1.1.-)
Reaction catalysed:
- (17R,20S)-17,20-dihydroxypregn-4-en-3-one + NAD(+) = 17alpha-hydroxyprogesterone + NADH + H(+)
- (17R,20S)-17,20-dihydroxypregn-4-en-3-one + NADP(+) = 17alpha-hydroxyprogesterone + NADPH + H(+)
Rhea reactions: (17R,20S)-17,20-dihydroxypregn-4-en-3-one + NAD(+) = 17alpha-hydroxyprogesterone + NADH + H(+) (RHEA:15853); (17R,20S)-17,20-dihydroxypregn-4-en-3-one + NADP(+) = 17alpha-hydroxyprogesterone + NADPH + H(+) (RHEA:15857)
Comments:
- Re-specific with respect to NAD(P)(+) (cf. EC 1.1.1.62).
Pathways recorded on its proteins:
- Steroid metabolism (4)

Swiss-Prot proteins (8 in 8 organisms):
- Homo sapiens (Human): AKR1C1 (Q04828)
- Macaca fascicularis (Crab-eating macaque) (Cynomolgus monkey): AKR1C1 (Q95JH7)
- Macaca fuscata fuscata (Japanese macaque): AKR1C1 (Q95JH6)
- Mus musculus (Mouse): Akr1c18 (Q8K023)
- Oryctolagus cuniculus (Rabbit): AKR1C5 (P80508)
- Pongo abelii (Sumatran orangutan) (Pongo pygmaeus abelii): AKR1C1 (Q5REQ0)
- Rattus norvegicus (Rat): Akr1c18 (P51652)
- Tetrahymena pyriformis: P35430
